MNXR154086: Efflux of 6-epipravastatin into bile

Reaction: 6-epipravastatin [side 1] + H(+) [side 2] + ADP [side 2] + phosphate [side 2] = 6-epipravastatin [side 2] + ATP [side 2] + H2O [side 2]
Mass and charge balanced. Transport between compartments.
Compounds:
- 6-epipravastatin (MNXM1091998; biggM:6epvs)
- H(+) (MNXM1; mnx:PROTON), H, charge 1, SMILES [H+]
- ADP (MNXM40333; chebi:456216), C10H12N5O10P2, charge -3, SMILES NC1=NC=NC2=C1N=CN2[C@@H]1O[C@H](COP(=O)([O-])OP(=O)([O-])[O-])[C@@H](O)[C@H]1O
- phosphate (MNXM9; chebi:43474), HO4P, charge -2, SMILES [H]OP(=O)([O-])[O-]
- ATP (MNXM3; chebi:30616), C10H12N5O13P3, charge -4, SMILES NC1=NC=NC2=C1N=CN2[C@@H]1O[C@H](COP(=O)([O-])OP(=O)([O-])OP(=O)([O-])[O-])[C@@H](O)[C@H]1O
- H2O (WATER; mnx:WATER), H2O, charge 0, SMILES [H]O[H]

The same reaction in each source database:
- BiGG 6EPSteb (Efflux of 6-epipravastatin into bile): ADP C10H12N5O10P2 [cytosol] + H+ [cytosol] + Phosphate [cytosol] + 6-epipravastatin [extracellular] = ATP C10H12N5O13P3 [cytosol] + H2O H2O [cytosol] + 6-epipravastatin [cytosol]
